GPAT7, glycerol-3-phosphate acyltransferase 7 (Arabidopsis thaliana)

Lipid-related gene in the LIPID MAPS Proteome Database (LMP010415). Gene ID 830496. UniProt Q9LHS7.

Synonyms: ATGPAT7; glycerol-3-phosphate acyltransferase 7; GPAT7; K16F4.5; K16F4_5
Alternate names: glycerol-3-phosphate acyltransferase 7
EC Number: 2.3.1.15
Biophysicochemical Properties: Kinetic parameters: Vmax=58.93 pmol/min/mg enzyme {ECO:0000269 PubMed:12897259};
Catalytic Activity: Acyl-CoA + sn-glycerol 3-phosphate = CoA + 1- acyl-sn-glycerol 3-phosphate. {ECO:0000269 PubMed:12897259}.
Function: Esterifies acyl-group from acyl-ACP to the sn-1 position of glycerol-3-phosphate, an essential step in glycerolipid biosynthesis.
Pathway: Phospholipid metabolism; CDP-diacylglycerol biosynthesis; CDP-diacylglycerol from sn-glycerol 3-phosphate: step 1/3.
Similarity: Belongs to the GPAT/DAPAT family. {ECO:0000305}.
Subcellular Location: Membrane {ECO:0000305}; Multi-pass membrane protein {ECO:0000305}.
Tissue Specificity: Weakly or not expressed in roots, leaves, seedlings, developing siliques and flower buds. {ECO:0000269 PubMed:12897259}.
KEGG pathways: Glycerolipid metabolism; Glycerophospholipid metabolism; Metabolic pathways
BioCyc pathways: phosphatidylglycerol biosynthesis II (non-plastidic)
GO function: glycerol-3-phosphate O-acyltransferase activity (IEA)
GO process: CDP-diacylglycerol biosynthetic process (IEA)
GO component: integral component of membrane (IEA)
Domains: Phospholipid/glycerol acyltransferase